Diethylhexyl Phthalate
Balaenoptera physalus, Comparative Toxicogenomics Database, MeSH D004051

Diethylhexyl Phthalate results in decreased activity of protein:
- NR3C1 (PMID 33677245)

Diethylhexyl Phthalate results in increased activity of protein:
- THRB (PMID 33677245)

Interactions in context:
- Diethylhexyl Phthalate inhibits the reaction [Triiodothyronine results in increased activity of THRB protein] (PMID 33677245)
